Calcineurin complex variant 2
Organism: Saccharomyces cerevisiae S288C
Complex Portal accession: CPX-590
Also called: calcineurin; phosphatase 2B; protein phosphatase-2B; serine/threonine-protein phosphatase 2B; PP2B; PP3; protein phosphatase 3; PP2B2-CANB complex
Assembly: Heterodimer

A Ca2+/calmodulin-regulated Ser/Thr protein phosphatase, highly conserved through evolution and a critical component of Ca2+-regulated signaling in a wide range of unicellular and multicellular eukaryotes. Calcineurin is a heterodimer containing a catalytic (A) subunit complexed with an essential regulatory (B) subunit. Calcineurin function requires interaction of both subunits. The catalytic subunit contains an active site dinuclear metal center. The regulatory subunit is tightly associated, myristoylated and binds Ca2+ via four Ca2+-binding EF-hand motifs. Two redundant genes, CNA1 and CNA2, encode the catalytic subunit and their expression is regulated in a cell cycle-dependent manner. In the yeast, Ca2+ signaling mediated by calcineurin, is required for survival during environmental stress. One role of the phosphatase under these conditions is to activate gene expression through its regulation of the CRZ1 (P53968) transcription factor. Calcineurin controls many other physiological processes in yeast, including cell cycle progression, cation homeostasis, morphogenesis, establishment of cell polarity and regulation of cell wall biosynthesis. Cells deficient for calcineurin are unable to survive pheromone-induced G1 arrest. When mobilization of internal calcium stores occurs, the catalytic subunit is bound by Ca2+-calmodulin and the active site is freed by displacement of the autoinhibitory domain.

Properties: CNA1 and CNA2 are translated into proteins with predicted molecular masses of 63 and 68 kDa. The CNB1 subunit has molecular mass 19-20 kDa. The enzyme cofactors are Fe3+ and Zn2+.

Gene Ontology: calcium ion binding (GO:0005509); calmodulin binding (GO:0005516); cellular ion homeostasis (GO:0006873); regulation of cell morphogenesis (GO:0022604); calmodulin-dependent protein phosphatase activity (GO:0033192); positive regulation of transcription, DNA-templated (GO:0045893); calcineurin complex (GO:0005955)

Components:
- iron(3+) (CHEBI:29034), 1 copy
- zinc(2+) (CHEBI:29105), 1 copy
- CMP2 (Serine/threonine-protein phosphatase 2B catalytic subunit A2, UniProt P14747), 1 copy
- CNB1 (Calcineurin subunit B, UniProt P25296), 1 copy

EC: 3.1.3.16
Rhea reactions: RHEA:20629
Evidence: physical interaction evidence used in manual assertion (ECO:0000353); intact:EBI-7973396
References: PMID 12725927, PMID 11015619, PMID 12325122, PMID 14623300